Regulon: Fur regulon
Organism: Thermoanaerobacter italicus Ab9
Source: RegPrecise 3
Regulator type: Transcription factor
Regulation mode: repressor
Size: 12 genes in 5 operons
Method: comparative genomics reconstruction; positions are relative to the first gene's start codon
Biological process: Iron homeostasis
Effector: Iron ion, (Fe2+)
Regulator family: FUR
Regulator locus tag: Thit_1045
Regulog: Fur - Thermoanaerobacterales

Regulated operons:
- sufC-sufB-sufD-sufS-sufE. Site: AATGAAAATAATTATCAAT at -119 (score 6.4). Genes: sufC (Thit_2296): Iron-sulfur cluster assembly ATPase protein SufC; sufB (Thit_2295): Iron-sulfur cluster assembly protein SufB; sufD (Thit_2294): Iron-sulfur cluster assembly protein SufD; sufS (Thit_2293): Cysteine desulfurase (EC 2.8.1.7), SufS subfamily; sufE (Thit_2292): Putative iron-sulfur cluster assembly scaffold protein for SUF system, SufE2.
- feoA3-feoA2-feoB2. Sites: AATGAGAAATATTATCAAT at -128 (score 6.1); TTTGTAATTTATTTTCAAT at -105 (score 5.1). Genes: feoA3 (Thit_1667): Ferrous iron transport protein A; feoA2 (Thit_1666): Ferrous iron transport protein A; feoB2 (Thit_1665): Ferrous iron transport protein B.
- fur. Site: ATTGAAAATGAATATCATA at -55 (score 6.1). Genes: fur (Thit_1045): Transcriptional regulator for iron transport and metabolism, Fur family.
- mmt1. Site: ATTGAATTTGATTTTCAAT at -110 (score 5.6). Genes: mmt1 (Thit_0093): Cobalt-zinc-cadmium resistance protein.
- feoA1-feoB1. Site: ATTGATAATTATTTTCAAT at -35 (score 6.5). Genes: feoA1 (Thit_0206): Ferrous iron transport protein A; feoB1 (Thit_0207): Ferrous iron transport protein B.
